sapanisertib
Homo sapiens, Comparative Toxicogenomics Database, MeSH C572449

Sapanisertib results in decreased phosphorylation of protein:
- AKT1, EIF4EBP1, MTOR, RPS6KB1 (PMID 26536665)

Sapanisertib results in increased cleavage of protein:
- CASP3, CASP7, MKI67, PARP1 (PMID 26536665)

Sapanisertib results in decreased expression of protein:
- CCND1, MKI67, MYC (PMID 26536665)

Sapanisertib results in increased expression of protein:
- BCL2L11, CDKN1B (PMID 26536665)

Sapanisertib results in increased expression of mRNA:
- BCL2L11 (PMID 26536665)

Sapanisertib affects the localization of protein:
- FOXO3 (PMID 26536665)

Effects on cell and tissue processes:
- BCL2L11 mutant form inhibits the reaction [sapanisertib results in increased apoptotic process], in Skin, Cell Line, Tumor (PMID 26536665)
- sapanisertib results in increased apoptotic process, in Skin, Cell Line, Tumor (PMID 26536665)
- 2-(1H-indazol-4-yl)-6-(4-methanesulfonylpiperazin-1-ylmethyl)-4-morpholin-4-ylthieno(3,2-d)pyrimidine promotes the reaction [sapanisertib results in increased ATP metabolic process], in Pancreas, Tumor Cells, Cultured (PMID 29384525)
- 2-(1H-indazol-4-yl)-6-(4-methanesulfonylpiperazin-1-ylmethyl)-4-morpholin-4-ylthieno(3,2-d)pyrimidine promotes the reaction [[sapanisertib results in increased ATP metabolic process] which results in decreased abundance of Adenosine Triphosphate], in Pancreas, Tumor Cells, Cultured (PMID 29384525)
- mirdametinib promotes the reaction [sapanisertib results in increased ATP metabolic process], in Pancreas, Tumor Cells, Cultured (PMID 29384525)
- mirdametinib promotes the reaction [[sapanisertib results in increased ATP metabolic process] which results in decreased abundance of Adenosine Triphosphate], in Pancreas, Tumor Cells, Cultured (PMID 29384525)
- MK 2206 promotes the reaction [sapanisertib results in increased ATP metabolic process], in Pancreas, Tumor Cells, Cultured (PMID 29384525)
- MK 2206 promotes the reaction [[sapanisertib results in increased ATP metabolic process] which results in decreased abundance of Adenosine Triphosphate], in Pancreas, Tumor Cells, Cultured (PMID 29384525)
- sapanisertib results in increased ATP metabolic process, in Pancreas, Tumor Cells, Cultured (PMID 29384525)
- [sapanisertib results in increased ATP metabolic process] which results in decreased abundance of Adenosine Triphosphate, in Pancreas, Tumor Cells, Cultured (PMID 29384525)
- sapanisertib results in increased cell death, in Skin, Cell Line, Tumor (PMID 26536665)
- (+)-JQ1 compound promotes the reaction [sapanisertib results in decreased cell population proliferation], in Skin, Cell Line, Tumor (PMID 26536665)
- sapanisertib results in decreased cell population proliferation, in Skin, Cell Line, Tumor (PMID 26536665)
- 2-(1H-indazol-4-yl)-6-(4-methanesulfonylpiperazin-1-ylmethyl)-4-morpholin-4-ylthieno(3,2-d)pyrimidine promotes the reaction [sapanisertib results in increased negative regulation of cell population proliferation], in Pancreas, Cell Line, Tumor (PMID 29384525)
- mirdametinib promotes the reaction [sapanisertib results in increased negative regulation of cell population proliferation], in Pancreas, Cell Line, Tumor (PMID 29384525)
- MK 2206 promotes the reaction [sapanisertib results in increased negative regulation of cell population proliferation], in Pancreas, Cell Line, Tumor (PMID 29384525)
- sapanisertib results in increased negative regulation of cell population proliferation, in Pancreas, Cell Line, Tumor (PMID 29384525)
- sapanisertib results in increased negative regulation of mitotic cell cycle, in Skin, Cell Line, Tumor (PMID 26536665)
